Pathway figure: Scheme depicting the proposed mechanism of PGE2 and EP4 inhibition of LPS-induced MCP-5
Paper: Prostaglandin E2 and an EP4 Receptor Agonist Inhibit LPS-Induced Monocyte Chemotactic Protein 5 Production and Secretion in Mouse Cardiac Fibroblasts via Akt and NF-κB Signaling. Timothy D. Bryson, et al. Prostaglandins Other Lipid Mediat. ;144:106349-106349. PMC6778017, F8
Possible Homo sapiens genes, matched automatically to the figure's text: IRF6, TLR4, PTGER4, PIK3CA, PIK3CG, PIK3R3, PIK3R4, PIK3CB, PIK3CD, PIK3R5, PIK3R6, AKT2, AKT3, AKT1, CHUK, IKBKG, IKBKB

Caption: Scheme depicting the proposed mechanism of PGE2 and EP4 inhibition of LPS-induced MCP-5. Also shown are the various agonists and antagonists used in the study. Filled lines indicated activation, dashed lines indicate inhibition, dashed/dotted lines indicate inhibition via an unknown pathway.
